Possible Homo sapiens genes, matched automatically to the figure's text: DVL1, DVL1P1, DVL2, DVL3, ADAR, BMP1, PRCP, PGPEP1

Caption: The role of primary cilia in Vangl2-mediated PCP pathway signaling. The abnormal state of cilia affects the expression of Vangl2 at the base, which binds to the signaling proteins Prickle and inversin, resulting in reduced activity of DVL and Dsh. This leads to the suppression of the transmission activity of the planar cell polarity (PCP) signaling pathway
Paper: The bidirectional relationship between cilia and PCP signaling pathway core protein Vangl2. Huanyong Qin, et al. Sci Prog. 2025;108(1). PMC11748379, F5
Pathway figure: Primary cilia in Vangl2-mediated PCP pathway signaling
